CoQ biosynthetic pathway
Mitochondrial-ER Contact Sites and Tethers Influence the Biosynthesis and Function of Coenzyme Q. Noelle Alexa Novales, et al. Contact (Thousand Oaks). 2025;8(NA). PMC11792030, F1

The CoQ biosynthetic pathway. Representation of the CoQ6 biosynthetic pathway in yeast. Intermediates analyzed are indicated in red text. Abbreviations: IPP, isopentenyl pyrophosphate; DMAPP, dimethylallyl pyrophosphate; 4HB, 4-hydroxybenzoic acid; pABA, 4-aminobenzoic acid; HHB, 3-hexaprenyl-4-hydroxybenzoic acid; HAB, 3-hexaprenyl-4-aminobenzoic acid; HHAB, 3-hexaprenyl-4-amino-5-hydroxybenzoic acid; DHHB, 4,5-dihydroxy-3-hexaprenylbenzoic acid; HMHB, 4-hydroxy-5-methoxy-3-hexaprenylbenzoic acid; DDMQ6H2; 2-methoxy-6-hexaprenyl-1,4-benzohydroquinone; DMQ6H2, 2-methoxy-5-methyl-6-hexaprenyl-1,4-benzohyrdroquinone; DMeQ6H2, 3-methyl-6-methoxy-2-hexaprenyl-1,4,5-benzenetriol

Possible Homo sapiens genes, matched automatically to the figure's text: KLHL27, COQ2, COG2, COQ3, COQ4, COQ5
